Reaction: octyl beta-1,6-D-galactose-alpha-D-glucose (MNXM107371) + UDP (MNXM1102128) + H(+) (MNXM1) = UDP-alpha-D-galactofuranose (MNXM1102185) + octyl alpha-D-glucose (MNXM20057)
Mass and charge balanced.
Compounds:
- octyl beta-1,6-D-galactose-alpha-D-glucose (MNXM107371; chebi:71631), C20H38O11, charge 0, SMILES CCCCCCCCO[C@H]1O[C@H](CO[C@@H]2O[C@@H]([C@H](O)CO)[C@H](O)[C@H]2O)[C@@H](O)[C@H](O)[C@H]1O
- UDP (MNXM1102128; chebi:58223), C9H11N2O12P2, charge -3, SMILES O=C1C=CN([C@@H]2O[C@H](COP(=O)([O-])OP(=O)([O-])[O-])[C@@H](O)[C@H]2O)C(=O)N1
- H(+) (MNXM1; mnx:PROTON), H, charge 1, SMILES [H+]
- UDP-alpha-D-galactofuranose (MNXM1102185; chebi:66915), C15H22N2O17P2, charge -2, SMILES O=C1C=CN([C@@H]2O[C@H](COP(=O)([O-])OP(=O)([O-])O[C@H]3O[C@@H]([C@H](O)CO)[C@H](O)[C@H]3O)[C@@H](O)[C@H]2O)C(=O)N1
- octyl alpha-D-glucose (MNXM20057; chebi:71630), C14H28O6, charge 0, SMILES CCCCCCCCO[C@H]1O[C@H](CO)[C@@H](O)[C@H](O)[C@H]1O

The same reaction in each source database:
- MetaCyc: octyl alpha-D-glucopyranoside + UDP-alpha-D-galactofuranose => H+ + octyl beta-1,6-D-galactofuranosyl-alpha-D-glucopyranoside + UDP
- ModelSEED: UDP-D-galacto-1,4-furanose + Glcp-alpha-octyl = UDP + Galf-beta-1,6-Glcp-alpha-octyl

Names: RXN0-5210.c
EC numbers: 2.4.1; 2.4.1.-
Source identifiers: MetaCyc RXN0-5210, ModelSEED rxn26143
MetaNetX MNXR123221
